Dibutyl Phthalate
Drosophila melanogaster, Comparative Toxicogenomics Database, MeSH D003993

Effects on cell and tissue processes:
- Dibutyl Phthalate results in decreased spermatogenesis, in Spermatozoa (PMID 24973093)
